Pathway figure: Profiling and Quantifying Differential Gene Transcription Provide Insights into Ganoderic Acid Biosynthesis in Ganoderma lucidum in Response to Methyl Jasmonate
Paper: Profiling and Quantifying Differential Gene Transcription Provide Insights into Ganoderic Acid Biosynthesis in Ganoderma lucidum in Response to Methyl Jasmonate. Ang Ren, et al. PLoS One. 2013;8(6):e65027. PMC3676390, F5

Caption: Integrated pathway map shows the role of MeJA-induced genes involved in GA biosynthesis, primary metabolism, signaling regulation and transcriptional regulation. Dashed lines indicate the probable pathway involved in GA biosynthesis. Solid lines indicate the result supported by cDNA-AFLP and real time PCR. The ESTs from cDNA-AFLP results are indicated in stars.
